Th1 cytokine interferon gamma improves response in HER2 breast cancer by modulating the ubiquitin proteasomal pathway
PMC8058490
